Pathway figure: Function of Protein S-Palmitoylation in Immunity and Immune-Related Diseases
Paper: Function of Protein S-Palmitoylation in Immunity and Immune-Related Diseases. Yuqi Zhang, et al. Front Immunol. 2021;12:661202. PMC8453015, F4
Candidate Homo sapiens genes, from OCR of the figure and alias matching: ADAM17, TNF, SPPL2B, NFKB1, TNFRSF1A, TAP2, LYPLA2, MAPK1, MAPK3, MAPK11, MAPK12, MAPK13, MAPK14, MAPK8, MAPK9, MAPK10, CRK, AIMP2, GRAP2, AHSA1, POLDIP2

Caption: The role of palmitoylation in the TNFα-TNFR1 signaling pathway. Tumor necrosis factor α (TNFα) is palmitoylated at the boundary between its transmembrane and cytoplasmic domains, which is required for transmembrane TNFα (tmTNFα) localization to lipid rafts. After the extracellular domain of tmTNFα has been cleaved by the TNFα-converting enzyme disintegrin and metalloproteinase domain-containing protein 17 (ADAM17) and soluble TNFα (sTNFα) has been released, the palmitoylated raft-residing tmTNFα is further cleaved by signal peptide peptidase-like 2b (SPPL2b) to generate the intracellular domain of TNFα (ICD-TNFα), which activates the promoter of interleukin (IL)-1β. Binding of sTNFα to TNF receptor (TNFR) 1, however, is blocked by TNFα palmitoylation. TNFR1 also undergoes palmitoylation, which is required for localization within the plasma membrane. Upon sTNFα binding, TNFR1 is de-palmitoylated by acyl protein thioesterase 2 (APT2), which ultimately results in activation of nuclear factor kappa B (NF-κB) and p38-mitogen-activated protein kinase (MAPK).
